Organism: Homo sapiens
Source: miRTarBase
Content: experimentally tested microRNA to target interactions; genes are those of the organism named

Repressed targets with strong evidence (1):
- TRPM7 (transient receptor potential cation channel subfamily M member 7): Luciferase reporter assay, qRT-PCR, Western blot (site UAUAGGAUAGAGCUGGCAGCUG, UAUAGGAUAG AGCGCAACGCUG); PMID 27631550

microRNA: rno-miR-22-3p
